MNXR197113: reaction in the MetaNetX namespace

Reaction: myo-inositol + Ciceritol = galactinol + galactopinitol A
Mass and charge balanced.
Compounds:
- myo-inositol (MNXM1105941; chebi:17268), C6H12O6, charge 0, SMILES O[C@H]1[C@H](O)[C@@H](O)[C@H](O)[C@@H](O)[C@H]1O
- Ciceritol (MNXM16702; chebi:191970), C19H34O16, charge 0, SMILES CO[C@H]1[C@H](O)[C@@H](O[C@H]2O[C@H](CO[C@H]3O[C@H](CO)[C@H](O)[C@H](O)[C@H]3O)[C@H](O)[C@H](O)[C@H]2O)[C@@H](O)[C@H](O)[C@@H]1O
- galactinol (MNXM1371207; metacycM:CPD-458), C12H22O11, charge 0, SMILES OC[C@H]1O[C@H](O[C@H]2[C@H](O)[C@H](O)[C@H](O)[C@@H](O)[C@@H]2O)[C@H](O)[C@@H](O)[C@H]1O
- galactopinitol A (MNXM17987; chebi:139380), C13H24O11, charge 0, SMILES CO[C@H]1[C@H](O)[C@@H](O[C@H]2O[C@H](CO)[C@H](O)[C@H](O)[C@H]2O)[C@@H](O)[C@H](O)[C@@H]1O
EC numbers: 2.4.1

The same reaction in each source database:
- MetaCyc RXN-8279: galactopinitol A + galactinol => ciceritol + myo-inositol
